Class: ion channel

Members:
Piezo1: PIEZO1 (piezo type mechanosensitive ion channel component 1 (Er blood group))
Piezo2: PIEZO2 (piezo type mechanosensitive ion channel component 2)

Target family: Piezo channels